A drug group

## Class
- Cardiovascular agent
- DG03231  Antihypertensive
- DG02992  Thiazide related diuretic
- DG01690  Sulfonamide diuretic
- DG02992  Thiazide related diuretic

Name of this drug group: Indapamide
KEGG drug group DG00269

## Members
- D00345  Indapamide (JP18/USP)  <JP/US>
- D06401  Indapamide hydrate

## Comment
- ATC code: C03BA11
